Follistatin-related protein 3 (gene FSTL3, UniProt O95633, HMDBP14509); also called Follistatin-like protein 3, Follistatin-related gene protein

Organism: Homo sapiens
Specific function: Isoform 1 or the secreted form is a binding and antagonizing protein for members of the TGF-beta family, such us activin, BMP2 and MSTN. Inhibits activin A-, activin B-, BMP2- and MSDT-induced cellular signaling; more effective on activin A than on activin B. Involved in bone formation; inhibits osteoclast differentiationc. Involved in hematopoiesis; involved in differentiation of hemopoietic progenitor cells, increases hematopoietic cell adhesion to fibronectin and seems to contribute to the adhesion of hematopoietic precursor cells to the bone marrow stroma. Isoform 2 or the nuclear form is probably involved in transcriptional regulation via interaction with MLLT10.
Domains: Kazal_2 (PF07648), FOLN (PF09289)

Associated metabolites:
TGF-beta

Gene Ontology:
Biological process: cell differentiation; multicellular organismal development; spermatogenesis; post-translational protein modification; male gonad development; kidney development; lung development; cellular protein metabolic process; ossification; regulation of transcription from RNA polymerase II promoter; positive regulation of transcription from RNA polymerase II promoter; adrenal gland development; cellular response to metal ion; hematopoietic progenitor cell differentiation; negative regulation of osteoclast differentiation; positive regulation of cell-cell adhesion; negative regulation of BMP signaling pathway; negative regulation of activin receptor signaling pathway; negative regulation of transmembrane receptor protein serine/threonine kinase signaling pathway; regulation of BMP signaling pathway
Cellular component: nucleus; extracellular space; endoplasmic reticulum lumen; Golgi apparatus; extracellular region; nucleoplasm; secretory granule; neuron projection terminus
Molecular function: fibronectin binding; activin binding

References:
PMID 14702039, PMID 15489334, PMID 12975309, PMID 15340161, PMID 16336961, PMID 26091039, PMID 9671416, PMID 11459787, PMID 11948405, PMID 12697670, PMID 12970321, PMID 15451575, PMID 15574124, PMID 16150905, PMID 17868029, PMID 18768470, PMID 22052913